Organism: Homo sapiens
Source: TRRUST v2
Content: regulatory links found by sentence-based text mining and checked by hand

Targets, direction not stated (1):
- CEL (carboxyl ester lipase): PMID 11023822

Transcription factor: PTF1A (pancreas associated transcription factor 1a)
